Organism: Streptococcus pneumoniae TIGR4
Source: RegPrecise 3
Regulator type: Transcription factor
Regulation mode: repressor
Size: 1 genes in 1 operons
Method: comparative genomics reconstruction; positions are relative to the first gene's start codon

Regulated operons:
- bioY. Sites: TTTGTTACC-(16)-GTTGACATC at -87 (score 7.4); ATAGTTACT-(16)-GTTAACTAT at -35 (score 8.2). Genes: bioY (SP_0783): Substrate-specific component BioY of biotin ECF transporter.

Regulon: BirA regulon
Biological process: Biotin biosynthesis
Effector: Biotin
Regulator family: BirA
Regulator locus tag: SP_1900
Regulog: BirA - Streptococcaceae
